MNXR169033: reaction in the MetaNetX namespace

Reaction: oxidized [electron-transfer flavoprotein] (MNXM1090203) + (9Z)-hexadecenoyl-CoA (MNXM1364251) = reduced [electron-transfer flavoprotein] (MNXM1090204) + (2E,9Z)-hexadecadienoyl-CoA (MNXM146680)
Not balanced or not checked.
Compounds:
- oxidized [electron-transfer flavoprotein] (MNXM1090203; rheaG:10685)
- (9Z)-hexadecenoyl-CoA (MNXM1364251; chebi:61540), C37H60N7O17P3S, charge -4, SMILES CCCCCC/C=C\CCCCCCCC(=O)SCCNC(=O)CCNC(=O)[C@H](O)C(C)(C)COP(=O)([O-])OP(=O)([O-])OC[C@H]1O[C@@H](N2C=NC3=C2N=CN=C3N)[C@H](O)[C@@H]1OP(=O)([O-])[O-]
- reduced [electron-transfer flavoprotein] (MNXM1090204; rheaG:10686)
- (2E,9Z)-hexadecadienoyl-CoA (MNXM146680; chebi:77549), C37H58N7O17P3S, charge -4, SMILES CCCCCC/C=C\CCCCC/C=C/C(=O)SCCNC(=O)CCNC(=O)[C@H](O)C(C)(C)COP(=O)([O-])OP(=O)([O-])OC[C@H]1O[C@@H](N2C=NC3=C2N=CN=C3N)[C@H](O)[C@@H]1OP(=O)([O-])[O-]

The same reaction in each source database:
- Rhea 47304: (9Z)-hexadecenoyl-CoA + oxidized [electron-transfer flavoprotein] + H(+) = (2E,9Z)-hexadecadienoyl-CoA + reduced [electron-transfer flavoprotein]
